Pectin degradation in Actinidia deliciosa (Kiwi)

Class: Glycan metabolism

Sub-pathway: 2-dehydro-3-deoxy-D-gluconate from pectin
Step 1 of 5: Pectinesterase, UniProt P85076, EC 3.1.1.11
  [(1->4)-alpha-D-galacturonosyl methyl ester](n) + n H2O = [(1->4)-alpha-D-galacturonosyl](n) + n methanol + n H(+) [RHEA:22380] PMID:17932919
  Regulation: Inhibited by PMEI.
